# Trigalactosyl-diacylglycerol
KEGG compound C06036
Also called: TGDG; Gal-alpha1->6Gal-alpha1->6Galii-beta1->3acyl2Gro; Galalpha1->6Galalpha1->6Galiibeta1->3acyl2Gro; 1,2-Diacyl-3-O-(alpha-D-galactosyl(1->6)-O-alpha-D-galactosyl(1->6)-O-beta-D-galactosyl)-sn-glycerol; 3-[alpha-D-Galactosyl-(1->6)-alpha-D-galactosyl-(1->6)-beta-D-galactosyl]-1,2-diacyl-sn-glycerol; 1,2-Diacyl-3-O-[alpha-D-galactopyranosyl(1->6)-O-alpha-D-galactopyranosyl(1->6)-O-beta-D-galactopyranosyl]-sn-glycerol

Properties
  Formula: C23H36O20R2

Reactions
  Trigalactosyl-diacylglycerol + UDP <=> Digalactosyl-diacylglycerol + UDP-alpha-D-galactose (R05080)

Classification
  Lipids > GL  Glycerolipids > GL05 Glycosyldiradylglycerols > GL0501 Glycosyldiacylglycerols

Comment
  Generic compound in reaction hierarchy

Cross-references
  PubChem: 8308
